actinidine
Homo sapiens, Comparative Toxicogenomics Database, MeSH C024948

Actinidine results in increased cleavage of protein:
- OCLN (PMID 25042511)

Effects on cell and tissue processes:
- actinidine affects bicellular tight junction, in Colon, Epithelial Cells, Cell Line, Tumor (PMID 25042511)
